melatonin degradation II

Source: MetaCyc pathway diagram

Identifier: PWY-6399

Processes:
1. H2O + melatonin => acetate + 5-methoxytryptamine + H+
   catalysed by: melatonin deacetylase (inhibited by melatonin, eserine, 5-methoxytryptamine, N-acetyl-serotonin)
2. O2 + H2O + 5-methoxytryptamine + H+ => ammonium + hydrogen peroxide + 5-methoxyindoleacetaldehyde
   catalysed by: monoamine oxidase A (inhibited by clorgyline)
3. 5-methoxyindoleacetaldehyde + A(H2) => A + 5-methoxytryptophol
4. H2O + A + 5-methoxyindoleacetaldehyde => A(H2) + 5-methoxyindole acetate
